Possible Homo sapiens genes, matched automatically to the figure's text: CYP19A1

Caption: Chemical structure and metabolism pathway showing the steroid conversion of testosterone into dihydrotestosterone and estradiol, via 5α-reductase and aromatase respectively.
Paper: Novel drug targets for the pharmacotherapy of benign prostatic hyperplasia (BPH). S Ventura, et al. Br J Pharmacol. 2011 Jul;163(5):891-907. PMC3130937, Figure 1
Pathway figure: Chemical structure and metabolism pathway showing the steroid conversion of testosterone into dihydrotestosterone and estradiol, via 5Alpha-reductase and aromatase respectively
